hydrogen sulfide (Homo sapiens): relations recorded in HumanCyc
The pairs below are inferred automatically from reactions and complexes. Any citations are for those, not for the pair itself.

hydrogen sulfide is produced from S-sulfanylglutathionate(1-); glutathionate(1-); hydrogen donor; hydrosulfide.
hydrogen sulfide is used to produce hydroxidodioxidosulfidosulfate(1-).
hydrogen sulfide reacts with sulfite.